MPO (Homo sapiens): relations recorded in Recon X
The pairs below are inferred automatically from reactions and complexes. Any citations are for those, not for the pair itself.

MPO catalyses a step that follows the step catalysed by ALOX5 [PMID 9665099, 9870464, 10600166, 10698703, 10753880, 11013238 and 2 more]; PRDX6 [PMID 9164836, 9450756, 9665099, 10753880, 10777476, 11013238 and 1 more]; SOD1 [PMID 1332049, 3889846, 8824885, 9665099, 10600166, 10753880 and 2 more].
MPO catalyses a step that precedes the step catalysed by PRDX6 [PMID 9164836, 9450756, 9665099, 10753880, 11013238].
MPO controls consumption of 7,9-dihydro-1H-purine-2,6,8(3H)-trione [PMID 10600166]; alloxan [PMID 10600166]; chloride [PMID 206633, 225142, 3032796, 7866270, 9348429, 10519157 and 12 more]; cyanate [PMID 11013238]; dopaminium(1+) [PMID 9164836]; dopaminoquinone [PMID 9164836]; hydrogen peroxide [PMID 206633, 225142, 3032796, 7510950, 7866270, 9065416 and 24 more]; hydrogensulfite [PMID 11013238]; hypochlorous acid [PMID 9450756, 10753880]; hypothiocyanous acid [PMID 9665099, 11013238]; methanol [PMID 10777476, 14972011]; nitrite [PMID 7510950, 9065416, 9450756, 9705211, 10777476, 19402211 and 1 more]; nitryl chloride [PMID 9450756]; thiocyanate [PMID 9665099, 11013238]; urea [PMID 10600166].
MPO controls production of 7,9-dihydro-1H-purine-2,6,8(3H)-trione [PMID 10600166]; alloxan [PMID 10600166]; chloride [PMID 10753880]; cyanate [PMID 11013238]; dopaminium(1+) [PMID 9164836]; dopaminoquinone [PMID 9164836]; formaldehyde [PMID 10777476, 14972011]; hydrogen peroxide [PMID 9164836, 9665099, 10600166, 10753880, 11013238]; hydrogensulfite [PMID 11013238]; hypochlorous acid [PMID 206633, 225142, 3032796, 7772042, 7866270, 9348429 and 17 more]; hypothiocyanous acid [PMID 9665099, 11013238]; nitrite [PMID 9450756]; nitryl chloride [PMID 9450756]; thiocyanate [PMID 9665099, 11013238]; urea [PMID 10600166].